IST3 (SGD:S000001444)
Organism: Saccharomyces cerevisiae S288C
Type: Gene Ontology causal activity model

Annotated activities:
- IST3 acts in mRNA splicing, via spliceosome [direct assay: PMID 15565172]
- IST3 acts in spliceosomal complex assembly [mutant phenotype: PMID 11287609]
- IST3 acts in mRNA export from nucleus [mutant phenotype: PMID 15565172]
- IST3 acts in generation of catalytic spliceosome for first transesterification step [mutant phenotype: PMID 11287609]
Other statements:
- IST3 (contributes to first spliceosomal transesterification activity) [mutant phenotype: PMID 11287609]
- IST3 (part of RES complex) [direct assay: PMID 15565172]
- IST3 (part of U2 snRNP) [direct assay: PMID 16314500]